# References for The Curvature-stabilizing Protein YOP1 (YOP1) Family (TC 8.A.108)

Falk, J., M. Rohde, M.M. Bekhite, S. Neugebauer, P. Hemmerich, M. Kiehntopf, T. Deufel, C.A. Hübner, and C. Beetz. (2014). Functional mutation analysis provides evidence for a role of REEP1 in lipid droplet biology. Hum Mutat 35: 497-504.
Park, S.H., P.P. Zhu, R.L. Parker, and C. Blackstone. (2010). Hereditary spastic paraplegia proteins REEP1, spastin, and atlastin-1 coordinate microtubule interactions with the tubular ER network. J Clin Invest 120: 1097-1110.
Powers, R.E., S. Wang, T.Y. Liu, and T.A. Rapoport. (2017). Reconstitution of the tubular endoplasmic reticulum network with purified components. Nature 543: 257-260.
Tseng, C.C., C.C. Hung, C.W. Shu, C.H. Lee, C.F. Chen, M.S. Kuo, Y.Y. Kao, C.L. Chen, L.P. Ger, and P.F. Liu. (2023). The Clinical and Biological Effects of Receptor Expression-Enhancing Protein 6 in Tongue Squamous Cell Carcinoma. Biomedicines 11:.